Organism: Escherichia coli K-12 MG1655
Location: Cell inner membrane; Multi-pass membrane protein
General function: Carbohydrate transport and metabolism
Specific function: May be an export pump for cysteine and other metabolites of the cysteine pathway (such as N-acetyl-L-serine (NAS) and O- acetyl-L-serine (OAS)), and for other amino acids and their metabolites

Metabolites:
L-Cysteine; O-Acetylserine

Gene Ontology:
Component: cell part; membrane

References:
PMID 9097039, PMID 9278503, PMID 8383113, PMID 15919996, PMID 10844694, PMID 16738553

Protein: Probable amino-acid metabolite efflux pump (eamA, b1533, UniProt P31125)